microRNA: gga-miR-17-5p
Species: Gallus gallus
Database: miRTarBase
Content: experimentally tested microRNA to target interactions; genes are those of the organism named

Repressed targets with strong evidence (1):
- GPI (glucose-6-phosphate isomerase): Flow, GFP reporter assay, Luciferase reporter assay, qRT-PCR; PMID 23825378
